L-Serine + Pyruvic acid = Hydroxy-pyruvic acid + L-Alanine ( Glycine and Serine metabolism )
Source: INOH, through Pathway Commons. Organism: Homo sapiens.
Genes (1): AGXT
Small molecules (4): Hydroxy-pyruvic acid; L-alanine; L-serine; Pyruvic acid
The pairs below are inferred automatically from reactions and complexes. Any citations are for those, not for the pair itself. Where INOH names a whole class, such as kinases, every member is listed, tested or not.

Binary relations derived from the pathway's reactions:
- Each of Pyruvic acid, Hydroxy-pyruvic acid is consumed under control of AGXT.
- L-alanine is consumed under control of AGXT [PMID 1703535, 9038835, 9783918].
- L-serine is consumed under control of AGXT [PMID 9783918, 10960483].
- Pyruvic acid is used to produce Hydroxy-pyruvic acid, L-alanine.
- Each of Hydroxy-pyruvic acid, L-alanine is used to produce L-serine, Pyruvic acid.
- L-serine is used to produce Hydroxy-pyruvic acid; L-alanine [PMID 6469715, 9783918, 10347152, 10960483].
- AGXT controls production of Hydroxy-pyruvic acid, L-serine, Pyruvic acid; L-alanine [PMID 9783918, 10960483].
- Pyruvic acid reacts with L-serine.
- Hydroxy-pyruvic acid reacts with L-alanine.